Organism: Saccharomyces cerevisiae (strain ATCC 204508 / S288c) (Baker's yeast)

Sub-pathway: phosphatidylglycerol from CDP-diacylglycerol
Step 1 of 2: CDP-diacylglycerol--glycerol-3-phosphate 3-phosphatidyltransferase, gene PGS1 (YCL004W), UniProt P25578, EC 2.7.8.5
  a CDP-1,2-diacyl-sn-glycerol + sn-glycerol 3-phosphate = a 1,2-diacyl-sn-glycero-3-phospho-(1'-sn-glycero-3'-phosphate) + CMP + H(+) [RHEA:12593] PMID:9545322
  Location: Mitochondrion
Step 2 of 2: Phosphatidylglycerophosphatase GEP4, mitochondrial, gene GEP4 (YHR100C), UniProt P38812, EC 3.1.3.27
  a 1,2-diacyl-sn-glycero-3-phospho-(1'-sn-glycero-3'-phosphate) + H2O = a 1,2-diacyl-sn-glycero-3-phospho-(1'-sn-glycerol) + phosphate [RHEA:33751]
  Location: Mitochondrion inner membrane; Peripheral membrane protein; Matrix side
  Function: Phosphatidylglycerophosphatase involved in the biosynthesis of cardiolipin (CL), a unique dimeric phosphoglycerolipid predominantly present in mitochondrial membranes and which has important functions for cellular energy metabolism, mitochondrial dynamics and the initiation of apoptotic pathways. Required for the stability of respiratory chain supercomplexes and for growth at elevated temperature, in presence of ethidium bromide or in absence of prohibitins.

Pathway: phosphatidylglycerol biosynthesis (phospholipid metabolism) in Saccharomyces cerevisiae (strain ATCC 204508 / S288c) (Baker's yeast).
